Protein processing in endoplasmic reticulum
KEGG reference pathway map04141
Class: Genetic Information Processing > Folding, sorting and degradation

The endoplasmic reticulum (ER) is a subcellular organelle where proteins are folded with the help of lumenal chaperones. Newly synthesized peptides enter the ER via the sec61 pore and are glycosylated. Correctly folded proteins are packaged into transport vesicles that shuttle them to the Golgi complex. Misfolded proteins are retained within the ER lumen in complex with molecular chaperones. Proteins that are terminally misfolded bind to BiP and are directed toward degradation through the proteasome in a process called ER-associated degradation (ERAD). Accumulation of misfolded proteins in the ER causes ER stress and activates a signaling pathway called the unfolded protein response (UPR). In certain severe situations, however, the protective mechanisms activated by the UPR are not sufficient to restore normal ER function and cells die by apoptosis.

Interactions and regulation:
  Key: -> activation, -| inhibition, => induced expression, =| repressed expression, --- binding, -+- dissociation, ..> indirect effect, -/- lost interaction, ... state change.
  SEC13/SEC31 --- SEC23/SEC24; SAR1
  PREB -> SAR1
  ERO1L/ERO1LB -> PDIA1 group (PDIA1, PDIA4, PDIA6, EPS1, ERP29, TXNDC5)
  BCAP31/BCAP29 --- the complex of SSR1 group (SSR1, SSR2, SSR3, SSR4) + SEC61A/SEC61B/SEC61G
  SVIP -| UBXN1_4 group (UBXN1_4, UBXN2A, UBXN6, UBXN8, NSFL1C, UBX2); NPLOC4
  SVIP --- VCP
  UBXN1_4 group --- VCP
  NPLOC4 --- VCP; UFD1
  EIF2AK3 phosphorylates EIF2S1
  EIF2AK3 -> NFE2L2
  EIF2S1 -> ATF4
  ATF4 -> DDIT3; PPP1R15A
  PPP1R15A -| EIF2S1 (dephosphorylation)
  DDIT3 -| BCL2
  NFE2L2 -> DDIT3
  WFS1 -| ATF6A/ATF6B
  ATF6A/ATF6B -> DDIT3
  ERN1 -> TRAF2; XBP1
  TRAF2 -> MAP3K5
  MAP3K5 -> MAP2K7
  MAP2K7 -> JNK
  XBP1 -> DDIT3
  BCL2 -| BAX/BAK
  BAX/BAK -> CAPN1/CAPN2
  CAPN1/CAPN2 -> CASP12

Orthologs on the map:
  dolichyl-diphosphooligosaccharide---protein glycosyltransferase subunit 4 (OST4, K00730): human OST4; budding yeast OST4
  mannosyl-oligosaccharide glucosidase (MOGS, K01228) [EC 3.2.1.106]: human MOGS; budding yeast CWH41
  mannosyl-oligosaccharide alpha-1,2-mannosidase (MAN1A_C, MNS1_2, K01230) [EC 3.2.1.113]: human MAN1A2, MAN1B1, MAN1A1, MAN1C1; budding yeast MNL2
  calpain-1 (CAPN1, K01367) [EC 3.4.22.52]: human CAPN1
  peptide-N4-(N-acetyl-beta-glucosaminyl)asparagine amidase (NGLY1, PNG1, K01456) [EC 3.5.1.52]: human NGLY1; budding yeast PNG1
  apoptosis regulator BAX (BAX, K02159): human BAX
  apoptosis regulator Bcl-2 (BCL2, K02161): human BCL2
  S-phase kinase-associated protein 1 (SKP1, CBF3D, K03094): human SKP1; budding yeast SKP1
  TNF receptor-associated factor 2 (TRAF2, K03173) [EC 2.3.2.27]: human TRAF2
  translation initiation factor 2 subunit 1 (EIF2S1, K03237): human EIF2S1; budding yeast SUI2
  heat shock 70kDa protein 1/6/8 (HSPA1_6_8, K03283): human HSPA1A, HSPA1B, HSPA1L, HSPA2, HSPA6, HSPA8; budding yeast SSA1, SSA3, SSB1, SSA4, SSA2, SSB2
  cullin 1 (CUL1, CDC53, K03347): human CUL1; budding yeast CDC53
  calpain-2 (CAPN2, K03853) [EC 3.4.22.53]: human CAPN2
  E3 ubiquitin-protein ligase RBX1 (RBX1, ROC1, K03868) [EC 2.3.2.32]: human RBX1; budding yeast HRT1
  molecular chaperone HtpG (HSP90A, htpG, K04079): human HSP90AA1, HSP90AB1; budding yeast HSC82, HSP82; E. coli htpG
  cyclic AMP-dependent transcription factor ATF-4 (ATF4, CREB2, K04374): human ATF4
  mitogen-activated protein kinase kinase kinase 5 (MAP3K5, ASK1, K04426) [EC 2.7.11.25]: human MAP3K5
  mitogen-activated protein kinase kinase 7 (MAP2K7, MKK7, K04431) [EC 2.7.12.2]: human MAP2K7
  mitogen-activated protein kinase 8/9/10 (c-Jun N-terminal kinase) (JNK, K04440) [EC 2.7.11.24]: human MAPK8, MAPK9, MAPK10
  DNA damage-inducible transcript 3 (DDIT3, CHOP, K04452): human DDIT3
  ubiquilin (UBQLN, DSK2, K04523): human UBQLNL, UBQLN2, UBQLN1, UBQLN3, UBQLN4; budding yeast DSK2
  ubiquitin-conjugating enzyme E2 J2 (UBE2J2, NCUBE2, K04554) [EC 2.3.2.23]: human UBE2J2; budding yeast UBC6
  ubiquitin-conjugating enzyme E2 G2 (UBE2G2, UBC7, K04555) [EC 2.3.2.23]: human UBE2G2; budding yeast UBC7
  parkin (PARK2, K04556) [EC 2.3.2.31]: human PRKN
  translocon-associated protein subunit delta (SSR4, K04571): human SSR4
  caspase 12 (CASP12, K04741) [EC 3.4.22.-]: human CASP12
  mannosyl-oligosaccharide alpha-1,3-glucosidase (GANAB, K05546) [EC 3.2.1.207]: human GANAB; budding yeast ROT2
  nuclear factor erythroid 2-related factor 2 (NFE2L2, NRF2, K05638): human NFE2L2
  ubiquitin-conjugating enzyme E2 D (UBE2D, UBC4, K06689) [EC 2.3.2.23]: human UBE2E3, UBE2D4, UBE2D1, UBE2D2, UBE2D3, UBE2E1, UBE2E2; budding yeast UBC4, UBC5
  dolichyl-diphosphooligosaccharide---protein glycosyltransferase (STT3, K07151) [EC 2.4.99.18]: human STT3B, STT3A; budding yeast STT3
  protein transport protein SEC61 subunit gamma and related proteins (SEC61G, SSS1, K07342): human SEC61G; budding yeast SSS1
  S2P endopeptidase (MBTPS2, K07765) [EC 3.4.24.85]: human MBTPS2
  GTP-binding protein SAR1 (SAR1, K07953) [EC 3.6.5.-]: human SAR1B, SAR1A; budding yeast SAR1
  calnexin (CANX, K08054): human CANX; budding yeast CNE1
  protein disulfide-isomerase A3 (PDIA3, GRP58, K08056) [EC 5.3.4.1]: human PDIA3
  calreticulin (CALR, K08057): human CALR
  protein kinase C substrate 80K-H (PRKCSH, K08288): human PRKCSH; budding yeast GTB1
  membrane-bound transcription factor site-1 protease (MBTPS1, K08653) [EC 3.4.21.112]: human MBTPS1
  serine/threonine-protein kinase/endoribonuclease IRE1 (ERN1, K08852) [EC 2.7.11.1, 3.1.26.-]: human ERN1; budding yeast IRE1
  eukaryotic translation initiation factor 2-alpha kinase 3 (EIF2AK3, PERK, K08860) [EC 2.7.11.1]: human EIF2AK3
  X box-binding protein 1 (XBP1, K09027): human XBP1
  cyclic AMP-dependent transcription factor ATF-6 beta (ATF6B, CREBL1, K09049): human ATF6B
  cyclic AMP-dependent transcription factor ATF-6 alpha (ATF6A, K09054): human ATF6
  protein transport protein SEC61 subunit beta (SEC61B, SBH2, K09481): human SEC61B; budding yeast SBH2, SBH1
  heat shock protein 110kDa (HSP110, K09485): human HSPH1, HSPA4L; budding yeast SSE2, SSE1
  hypoxia up-regulated 1 (HYOU1, K09486): human HYOU1; budding yeast LHS1
  heat shock protein 90kDa beta (HSP90B, TRA1, K09487): human HSP90B1
  endoplasmic reticulum chaperone BiP (HSPA5, BIP, K09490) [EC 5.6.1.10]: human HSPA5; budding yeast KAR2
  DnaJ homolog subfamily A member 1 (DNAJA1, K09502): human DNAJA1
  DnaJ homolog subfamily A member 2 (DNAJA2, K09503): human DNAJA2; budding yeast XDJ1, YDJ1, APJ1
  DnaJ homolog subfamily B member 1 (DNAJB1, K09507): human DNAJB1
  DnaJ homolog subfamily B member 2 (DNAJB2, K09508): human DNAJB2
  DnaJ homolog subfamily B member 11 (DNAJB11, K09517): human DNAJB11
  DnaJ homolog subfamily B member 12 (DNAJB12, K09518): human DNAJB12; budding yeast HLJ1
  DnaJ homolog subfamily C member 1 (DNAJC1, K09521): human DNAJC1
  DnaJ homolog subfamily C member 3 (DNAJC3, K09523): human DNAJC3; budding yeast JEM1
  DnaJ homolog subfamily C member 5 (DNAJC5, K09525): human DNAJC5G, DNAJC5, DNAJC5B
  DnaJ homolog subfamily C member 10 (DNAJC10, K09530) [EC 1.8.4.-]: human DNAJC10
  translocation protein SEC63 (SEC63, DNAJC23, K09540): human SEC63; budding yeast SEC63
  crystallin, alpha A (CRYAA, K09541): human CRYAA
  crystallin, alpha B (CRYAB, K09542): human CRYAB
  BCL2-associated athanogene 1 (BAG1, K09555): human BAG1
  BCL2-associated athanogene 2 (BAG2, K09556): human BAG2
  STIP1 homology and U-box containing protein 1 (STUB1, CHIP, K09561) [EC 2.3.2.27]: human STUB1
  hsp70-interacting protein (HSPBP1, FES1, K09562): human HSPBP1; budding yeast FES1
  protein disulfide-isomerase A1 (PDIA1, P4HB, K09580) [EC 5.3.4.1]: human P4HB; budding yeast PDI1, EUG1
  protein disulfide-isomerase A4 (PDIA4, ERP72, K09582) [EC 5.3.4.1]: human PDIA4
  protein disulfide-isomerase A6 (PDIA6, TXNDC7, K09584) [EC 5.3.4.1]: human PDIA6; budding yeast MPD1
  endoplasmic reticulum protein 29 (ERP29, K09586): human ERP29
  lectin, mannose-binding 1 (LMAN1, ERGIC53, K10080): human LMAN1; budding yeast EMP47, EMP46
  lectin, mannose-binding 1-like (LMAN1L, ERGL, K10081): human LMAN1L
  lectin, mannose-binding 2 (LMAN2, VIP36, K10082): human LMAN2
  ER degradation enhancer, mannosidase alpha-like 1 (EDEM1, K10084): human EDEM1
  ER degradation enhancer, mannosidase alpha-like 2 (EDEM2, K10085): human MMP24-AS1-EDEM2, EDEM2
  ER degradation enhancer, mannosidase alpha-like 3 (EDEM3, K10086): human EDEM3
  protein OS-9 (OS9, K10088): human OS9; budding yeast YOS9
  F-box protein 2 (FBXO2, NFB42, K10099): human FBXO2
  F-box protein 6 (FBXO6, K10100): human FBXO6
  ubiquitin-conjugating enzyme E2 G1 (UBE2G1, UBC7, K10575) [EC 2.3.2.23]: human UBE2G1
  ubiquitin-conjugating enzyme E2 J1 (UBE2J1, NCUBE1, K10578) [EC 2.3.2.23]: human UBE2J1
  ubiquitin conjugation factor E4 B (UBE4B, UFD2, K10597) [EC 2.3.2.27]: human UBE4B; budding yeast UFD2
  E3 ubiquitin-protein ligase synoviolin (SYVN1, HRD1, K10601) [EC 2.3.2.27]: human SYVN1; budding yeast HRD1
  E3 ubiquitin-protein ligase AMFR (AMFR, GP78, K10636) [EC 2.3.2.36]: human AMFR
  E3 ubiquitin-protein ligase MARCH6 (MARCH6, DOA10, K10661) [EC 2.3.2.27]: human MARCHF6; budding yeast SSM4
  E3 ubiquitin-protein ligase RNF5/185 (RNF5_185, K10666) [EC 2.3.2.27]: human RNF5, RNF185
  UV excision repair protein RAD23 (RAD23, HR23, K10839): human RAD23A, RAD23B; budding yeast RAD23
  ERO1-like protein alpha (ERO1L, K10950) [EC 1.8.4.-]: human ERO1A
  protein transport protein SEC61 subunit alpha (SEC61A, K10956): human SEC61A1, SEC61A2; budding yeast SSH1, SEC61
  ERO1-like protein beta (ERO1LB, K10976) [EC 1.8.4.-]: human ERO1B; budding yeast ERO1
  Derlin-1 (DERL1, K11519): human DERL1
  UDP-glucose:glycoprotein glucosyltransferase (HUGT, K11718) [EC 2.4.1.-]: human UGGT2, UGGT1; budding yeast KRE5
  ataxin-3 (ATXN3, MJD, K11863) [EC 3.4.22.-]: human ATXN3, ATXN3L
  translocation protein SEC62 (SEC62, K12275): human SEC62; budding yeast SEC62
  dolichyl-diphosphooligosaccharide---protein glycosyltransferase subunit 1 (ribophorin I) (RPN1, OST1, K12666): human RPN1; budding yeast OST1
  dolichyl-diphosphooligosaccharide---protein glycosyltransferase subunit 2 (ribophorin II) (RPN2, SWP1, K12667): human RPN2; budding yeast SWP1
  dolichyl-diphosphooligosaccharide---protein glycosyltransferase subunit DAD1/OST2 (DAD1, OST2, K12668): human DAD1; budding yeast OST2
  dolichyl-diphosphooligosaccharide---protein glycosyltransferase subunit 3/6 (OST3_6, K12669): human TUSC3; budding yeast OST6, OST3
  dolichyl-diphosphooligosaccharide---protein glycosyltransferase subunit DDOST/WBP1 (DDOST, WBP1, K12670): human DDOST; budding yeast WBP1
  dolichyl-diphosphooligosaccharide---protein glycosyltransferase subunit 5 (OST5, K12691): budding yeast OST5
  translocon-associated protein subunit alpha (SSR1, K13249): human SSR1
  translocon-associated protein subunit beta (SSR2, K13250): human SSR2
  translocon-associated protein subunit gamma (SSR3, K13251): human SSR3
  transitional endoplasmic reticulum ATPase (VCP, CDC48, K13525): human VCP; budding yeast CDC48
  ubiquitin thioesterase OTU1 (OTU1, YOD1, K13719) [EC 3.1.2.-]: human YOD1; budding yeast OTU1
  thioredoxin domain-containing protein 5 (TXNDC5, ERP46, K13984) [EC 5.3.4.1]: human TXNDC5
  Derlin-2/3 (DERL2_3, K13989): human DERL2, DERL3; budding yeast DER1, DFM1
  HSP20 family protein (HSP20, K13993): budding yeast HSP26, HSP42
  protein disulfide-isomerase (EPS1, K13996) [EC 5.3.4.1]: budding yeast EPS1
  cytoskeleton-associated protein 4 (CKAP4, CLIMP63, K13999): human CKAP4
  ribosome-binding protein 1 (RRBP1, K14000): human RRBP1
  nucleotide exchange factor SIL1 (SIL1, SLS1, K14001): human SIL1; budding yeast SIL1
  DnaJ-related protein SCJ1 (SCJ1, K14002): budding yeast SCJ1
  prolactin regulatory element-binding protein (PREB, SEC12, K14003): human PREB; budding yeast SED4, SEC12
  protein transport protein SEC13 (SEC13, K14004): human SEC13; budding yeast SEC13
  protein transport protein SEC31 (SEC31, K14005): human SEC31A, SEC31B; budding yeast SEC31
  protein transport protein SEC23 (SEC23, K14006): human SEC23B, SEC23A; budding yeast SEC23
  protein transport protein SEC24 (SEC24, K14007): human SEC24B, SEC24A, SEC24C, SEC24D; budding yeast SFB3, SEC24, SFB2
  endoplasmic reticulum lectin 1 (ERLEC1, XTP3B, K14008): human ERLEC1
  B-cell receptor-associated protein 31 (BCAP31, BAP31, K14009): human BCAP31; budding yeast YET3
  translocating chain-associated membrane protein 1 (TRAM1, K14010): human TRAM1L1, TRAM1
  UBX domain-containing protein 6 (UBXN6, UBXD1, K14011): human UBXN6
  UBX domain-containing protein 1 (NSFL1C, UBX1, K14012): human NSFL1C; budding yeast SHP1
  UBX domain-containing protein 2 (UBX2, SEL1, K14013): budding yeast UBX2
  small VCP/p97-interacting protein (SVIP, K14014): human SVIP
  nuclear protein localization protein 4 (NPLOC4, NPL4, K14015): human NPLOC4; budding yeast NPL4
  ubiquitin fusion degradation protein 1 (UFD1, K14016): human UFD1; budding yeast UFD1
  HSP70 co-chaperone SNL1 (SNL1, K14017): budding yeast SNL1
  phospholipase A-2-activating protein (PLAA, DOA1, K14018): human PLAA; budding yeast DOA1
  protein phosphatase 1 regulatory subunit 15A (PPP1R15A, GADD34, K14019): human PPP1R15A
  wolfamin (WFS1, K14020): human WFS1
  Bcl-2 homologous antagonist/killer (BAK, BAK1, K14021): human BAK1
  coupling of ubiquitin conjugation to ER degradation protein 1 (CUE1, KIS4, K14022): budding yeast CUE1
  ERAD-associated E3 ubiquitin-protein ligase component HRD3 (HRD3, K14023): budding yeast HRD3
  U1 SNP1-associating protein 1 (USA1, K14024): budding yeast USA1
  selenoprotein S (SELS, VIMP, K14025): human SELENOS
  SEL1 protein (SEL1, SEL1L, K14026): human SEL1L, SEL1L2
  homocysteine-responsive endoplasmic reticulum-resident ubiquitin-like domain member 1 protein (HERPUD1, HERP, K14027): human HERPUD1
  dolichyl-diphosphooligosaccharide---protein glycosyltransferase subunit MAGT1/TUSC3 (MAGT1, TUSC3, K19478): human TUSC3, MAGT1
  endoplasmic reticulum Man9GlcNAc2 1,2-alpha-mannosidase (MAN1B, MNS3, K23741) [EC 3.2.1.209]: human MAN1B1; budding yeast MNS1
  UBX domain-containing protein 1/4 (UBXN1_4, K24348): human UBXN4, UBXN1; budding yeast UBX7
  UBX domain-containing protein 2A (UBXN2A, K24349): human UBXN2A
  UBX domain-containing protein 8 (UBXN8, K24351): human UBXN8
  oligosaccharyltransferase complex subunit OSTC (OSTC, K26501): human OSTC, OSTCP2
  transmembrane protein 258 (TMEM258, K26502): human TMEM258
  dolichyl-diphosphooligosaccharide--protein glycosyltransferase subunit KCP2 (KRTCAP2, KCP2, K28202): human KRTCAP2
  B-cell receptor-associated protein 29 (BCAP29, K28771): human DUS4L-BCAP29, BCAP29

Compounds:
  Calcium cation (C00076)
  (Glc)3 (GlcNAc)2 (Man)9 (Asn)1 (G00009)
  (Glc)1 (GlcNAc)2 (Man)9 (Asn)1 (G00010)
  (GlcNAc)2 (Man)9 (Asn)1 (G00011)
  (GlcNAc)2 (Man)5 (Asn)1 (G00012)
  (GlcNAc)2 (Man)8 (Asn)1 (G10694)

Network elements (human):
  PERK-ATF4 signaling pathway (N01009)
  IRE1a-XBP1 signaling pathway (N01011)
  IRE1a-JNK signaling pathway (N01013)
  ATF6-mediated transcription (N01015)
  COPII vesicle formation (N01289)

Related pathways:
  N-Glycan biosynthesis (map00510)
  Proteasome (map03050)
  Protein export (map03060)
  Apoptosis (map04210)
  Type II diabetes mellitus (map04930)
  Alzheimer disease (map05010)
  Parkinson disease (map05012)
  Prion disease (map05020)

Cross-references:
  GO: 0030433 0034976

References:
  Naidoo N. ER and aging-Protein folding and the ER stress response. Ageing Res Rev 8:150-9 (2009) doi:10.1016/j.arr.2009.03.001
  Malhotra JD and Kaufman RJ. The endoplasmic reticulum and the unfolded protein response. Semin Cell Dev Biol 18:716-31 (2007) doi:10.1016/j.semcdb.2007.09.003
  Maattanen P et al. Protein quality control in the ER: the recognition of misfolded proteins. Semin Cell Dev Biol 21:500-11 (2010) doi:10.1016/j.semcdb.2010.03.006
  Stolz A and Wolf DH. Endoplasmic reticulum associated protein degradation: a chaperone assisted journey to hell. Biochim Biophys Acta 1803:694-705 (2010) doi:10.1016/j.bbamcr.2010.02.005
  Dejgaard K et al. Organization of the Sec61 translocon, studied by high resolution native electrophoresis. J Proteome Res 9:1763-71 (2010) doi:10.1021/pr900900x
  PubMed ids linked to this entry: 18023214, 19491040, 20112977, 20219571, 20347046
